Protein: TFEB (transcription factor EB)
Organism: Homo sapiens
Source: PhosphoSitePlus regulatory sites
Protein type: DNA-binding; Transcription factor
UniProt: P19484

Modified sites with a known effect (15):
- S3 phosphorylation: _____MAsRIGLRMQ | function: molecular association, regulation; phosphorylation | process: autophagy, induced | protein binding: mTOR (induced) | PMID 29507340
- S109 phosphorylation: NKFAAHIsPAQGSPK | domain MITF_TFEB_C_3_N | function: activity, induced; intracellular localization | process: transcription, inhibited; cell growth, altered | PMID 29945972
- S114 phosphorylation: HISPAQGsPKPPPAA | domain MITF_TFEB_C_3_N | function: activity, induced; intracellular localization | process: transcription, inhibited; cell growth, altered | PMID 29945972
- K116 acetylation: SPAQGSPkPPPAASP | domain MITF_TFEB_C_3_N | function: protein degradation; molecular association, regulation; intracellular localization | process: transcription, induced; autophagy, inhibited; transcription, inhibited | protein binding: TFEB (disrupted) | other binding: DNA (disrupted) | PMID 27209302; 31750630; 36441024
- S122 phosphorylation: PKPPPAAsPGVRAGH | domain MITF_TFEB_C_3_N | function: activity, induced; intracellular localization | process: transcription, inhibited; cell growth, altered | PMID 28055300; 29945972
- S134 phosphorylation: AGHVLSSsAGNSAPN | domain MITF_TFEB_C_3_N | function: intracellular localization | PMID 33753903
- S138 phosphorylation: LSSSAGNsAPNSPMA | domain MITF_TFEB_C_3_N | function: intracellular localization | PMID 33753903
- S142 phosphorylation: AGNSAPNsPMAMLHI | domain MITF_TFEB_C_3_N | function: protein degradation; molecular association, regulation; ubiquitination; intracellular localization; activity, inhibited | process: carcinogenesis, induced; autophagy, inhibited; transcription, inhibited | protein binding: Exportin-1 (induced); CHIP (induced) | PMID 28754656; 32662822; 33753903; 34611296; 36970883
- S211 phosphorylation: LVGVTSSsCPADLTQ | function: activity, induced; molecular association, regulation; intracellular localization; activity, inhibited; phosphorylation | process: carcinogenesis, induced; exocytosis, induced; cell motility, induced; apoptosis, inhibited; autophagy, inhibited; transcription, inhibited; cell growth, altered | protein binding: 14-3-3 beta (induced); mTOR (induced); 14-3-3 theta (induced); 14-3-3 zeta (induced); 14-3-3 epsilon (induced); 14-3-3 gamma (induced); CHIP (induced) | PMID 22576015; 22692423; 25561726; 26813791; 28055300; 28754656; 29507340; 29945972; 34405859; 35020443; 36436593; 36970883
- K236 acetylation: ALAKERQkKDNHNLI | function: molecular association, regulation; intracellular localization | process: transcription, induced | protein binding: 14-3-3 beta (induced) | PMID 36441024
- K237 acetylation: LAKERQKkDNHNLIE | function: molecular association, regulation; intracellular localization | process: transcription, induced | protein binding: 14-3-3 beta (induced) | PMID 36441024
- K274 acetylation: DLDVRWNkGTILKAS | function: molecular association, regulation | process: autophagy, inhibited; transcription, inhibited | protein binding: TFEB (disrupted) | other binding: DNA (disrupted) | note: suppresses TFEB transcriptional activity, knocking down dGcn5 in Drosophila eyes reduced hTau aggregation | PMID 31750630
- K279 acetylation: WNKGTILkASVDYIR | function: molecular association, regulation | process: autophagy, inhibited; transcription, inhibited | protein binding: TFEB (disrupted) | other binding: DNA (disrupted) | note: suppresses TFEB transcriptional activity, knocking down dGcn5 in Drosophila eyes reduced hTau aggregation | PMID 31750630
- K431 acetylation: PFPSLSKkDLDLMLL | function: intracellular localization | process: transcription, induced | PMID 36441024
- S467 phosphorylation: KASSRRSsFSMEEGD | domain DUF3371 | function: intracellular localization | process: apoptosis, inhibited | note: protects dopaminergic neurons under MPTP-induced oxidative stress ; nuclear translocation | PMID 29689560
